QorR regulon
Proteus mirabilis HI4320, RegPrecise 3

Biological process: Energy metabolism
Regulator family: HxlR
Regulator locus tag: PMI0975
Regulog: QorR - Enterobacteriales
Regulator type: Transcription factor
Regulation mode: repressor
Size: 2 genes in 2 operons
Method: comparative genomics reconstruction; positions are relative to the first gene's start codon

Regulated operons:
Operon qorR
  Site: AAACTTACTAAAAGTAAGTAC at -42 (score 6.6)
  qorR (PMI0975): Redox-sensing transcriptional regulator QorR, HxlR family
Operon qorB
  Site: GTACTTACTTTTAGTAAGTTT at -68 (score 6.6)
  qorB (PMI0976): Quinone oxidoreductase 2, NAD(P)H dependent (EC 1.6.5.2)
